Subunit: SLC7A9
Organism: Homo sapiens

Complexes listed under this subunit:
- B(0,+)AT1-rBAT heteromeric amino acid transporter complex: SLC7A9 x2, SLC3A1 x2 [ComplexPortal, PDB; PMID 18688235, 32494597, 14755292, 32817565, 14760721; PDB:6yup, PDB:6LID, PDB:6LI9, PDB:6li9, PDB:6lid, PDB:6YUP]